RHEA:76823: methylamine + NAD(+) + H2O = formaldehyde + NH4(+) + NADH + H(+)

Participants:
- methylamine [methylammonium]: CHEBI:59338; formula CH6N, charge 1; SMILES C[NH3+]
- NAD(+) [NAD(1−)]: CHEBI:57540; formula C21H26N7O14P2, charge -1; SMILES NC(=O)c1ccc[n+]([C@@H]2O[C@H](COP(=O)([O-])OP(=O)([O-])OC[C@H]3O[C@@H](n4cnc5c(N)ncnc54)[C@H](O)[C@@H]3O)[C@@H](O)[C@H]2O)c1
- H2O [water]: CHEBI:15377; formula H2O, charge 0; SMILES O
- formaldehyde: CHEBI:16842; formula CH2O, charge 0; SMILES C=O
- NH4(+) [ammonium]: CHEBI:28938; formula H4N, charge 1; SMILES [NH4+]
- NADH [NADH(2−)]: CHEBI:57945; formula C21H27N7O14P2, charge -2; SMILES NC(=O)C1=CN([C@@H]2O[C@H](COP(=O)([O-])OP(=O)([O-])OC[C@H]3O[C@@H](n4cnc5c(N)ncnc54)[C@H](O)[C@@H]3O)[C@@H](O)[C@H]2O)C=CC1
- H(+) [hydron]: CHEBI:15378; formula H, charge 1; SMILES [H+]
Reaction SMILES (left to right): C[NH3+].NC(=O)C1=CC=C[N+]([C@@H]2O[C@H](COP(=O)([O-])OP(=O)([O-])OC[C@H]3O[C@@H](N4C=NC5=C4N=CN=C5N)[C@H](O)[C@@H]3O)[C@@H](O)[C@H]2O)=C1.[H]O[H]>>[H]C([H])=O.[H][N+]([H])([H])[H].NC(=O)C1=CN([C@@H]2O[C@H](COP(=O)([O-])OP(=O)([O-])OC[C@H]3O[C@@H](N4C=NC5=C4N=CN=C5N)[C@H](O)[C@@H]3O)[C@@H](O)[C@H]2O)C=CC1.[H+]
Status: approved, chemically balanced.
Comment: Published in: Itoh, N., Yachi, C. and Kudome, T. Determining a novel NAD+-dependent amine dehydrogenase with a broad substrate range from Streptomyces virginiae IFO 12827: purification and characterization. Journal of Molecular Catalysis B: Enzymatic 10 (2000) 281–290. DOI:10.1016/S1381-1177(00)00111-9

Enzymes curated in Swiss-Prot (1 proteins, 1 organisms):
- Streptomyces virginiae (Streptomyces cinnamonensis): ADK75_29445, Amine dehydrogenase (A0A0L8M630; experimental)
